Gkn2, Nr3c1 mouse PMID:32226647
Organism: Mus musculus
Type: Gene Ontology causal activity model
Gene products: Gkn2, Nr3c1

Activities:
1. activity of Gkn2 [PMID 32226647]
   occurs in: stomach [PMID 32226647]
   is causally upstream of or within response to wounding [PMID 32226647]
2. activity of Nr3c1 [PMID 32226647]
   occurs in: stomach [PMID 32226647]
   is causally upstream of or within response to wounding [PMID 32226647]
3. activity of Gkn2 [PMID 32226647]
   occurs in: foveolar cell of stomach [PMID 32226647]
   is causally upstream of or within cell death [PMID 32226647]
4. activity of Gkn2 [PMID 32226647]
   is causally upstream of or within inflammatory response [PMID 32226647]
5. activity of Gkn2 [PMID 32226647]
   is causally upstream of or within neutrophil activation involved in immune response [PMID 32226647]
6. activity of Nr3c1 [PMID 32226647]
   is causally upstream of or within response to cortisol [PMID 32226647]
7. activity of Nr3c1 [PMID 32226647]
   is causally upstream of or within gene expression [PMID 32226647]
8. activity of Gkn2 [PMID 32226647]
   is causally upstream of or within response to cortisol [PMID 32226647]
9. activity of Gkn2 [PMID 32226647]
   is causally upstream of or within NLRP3 inflammasome complex assembly [PMID 32226647]
10. activity of Gkn2 [PMID 32226647]
   is causally upstream of or within response to stress [PMID 32226647]
11. activity of Gkn2 [PMID 32226647]
   is causally upstream of or within gene expression [PMID 32226647]
12. promoter-specific chromatin binding, enabled by Nr3c1 [PMID 32226647]
Other statements:
- Gkn2
- molecular_function
- response to stress
- response to wounding
- stomach